A logical model

Compartments: extracellular; cytosol

Species
- erlotinib: symbol S_3; in extracellular; fixed. Drug erlotinib
- trastuzumab: symbol S_14; in extracellular; fixed. Drug trastuzumab
- pertuzumab: symbol S_17; in extracellular; fixed. Drug pertuzumab
- stimulus: symbol S_20; in extracellular; fixed. Stimulatory node for the models from the paper [1].
- RB: symbol S_1; in cytosol; initial 0; levels 0-1. Retinoblastoma 1 UniProt ID: P06400 Gene Name: RB1 Gene ID: 5925
- AKT: symbol S_2; in cytosol; initial 0; levels 0-1. v-akt murine thymoma viral oncogene homolog 1 [Homo sap
- CyclinD1: symbol S_4; in cytosol; initial 0; levels 0-1
- cJUN: symbol S_5; in cytosol; initial 0; levels 0-1. v-jun sarcoma virus 17 oncogene homolog UniProt ID: P05412 Gene Name: JUN Gene ID: 3725
- ERBB1: symbol S_6; in cytosol; initial 0; levels 0-1. Epidermal growth factor receptor
- TSC2: symbol S_7; in cytosol; initial 0; levels 0-1
- FoxO1_3a: symbol S_8; in cytosol; initial 0; levels 0-1. FoxO1 mutant 3a UniProt ID: Q12778 Gene Name: FoxO1 Gene ID: 2308
- CyclinB1: symbol S_9; in cytosol; initial 0; levels 0-1. G2/mitotic-specific cyclin-B1 UniProt ID: P14635
- ERBB2: symbol S_10; in cytosol; initial 0; levels 0-1. v-erb-b2 erythroblastic leukemia viral oncogene homolog 2, neuro/glioblastoma derived oncogene homolog (avian)
- ERBB3: symbol S_11; in cytosol; initial 0; levels 0-1. v-erb-b2 erythroblastic leukemia viral oncogene homolog 3 (avian) Receptor tyrosine-protein kinase erbB-3
- p38: symbol S_12; in cytosol; initial 0; levels 0-1. MAPK11 = mitogen-activated protein kinase 11 UniProt ID: Q15759 Gene Name: MAPK11
- ERK1_2: symbol S_13; in cytosol; initial 0; levels 0-1. Mitogen-activated protein kinase 3 (ERK1) UniProt ID: P27361 Gene Name: MAPK1 Gene ID: 55
- RPS6: symbol S_15; in cytosol; initial 0; levels 0-1. 40S ribosomal protein S6 UniProt ID: P62753 Gene Name: RPS6 Gene ID: 6194
- Nfkb: symbol S_16; in cytosol; initial 0; levels 0-1. nuclear factor of kappa light polypeptide gene enhancer in B-cells 1 & RELA
- PTEN: symbol S_18; in cytosol; initial 0; levels 0-1. PTEN = phosphatase and tensin homolog UniProt ID: P60484 Gene Name: PTEN Gene ID: 5
- cRAF: symbol S_19; in cytosol; initial 0; levels 0-1. RAF proto-oncogene serine/threonine-protein kinase aka proto-oncogene c-RAF UniProt ID: P04049
- GSKa_b: symbol S_21; in cytosol; initial 0; levels 0-1
- BAX: symbol S_22; in cytosol; initial 0; levels 0-1. BAX represents BAX (or BAK) activation by insertion into the outer membrane of mitochondria and oligomerization [1]. BCL2-associated X protein [
- PRAS: symbol S_23; in cytosol; initial 0; levels 0-1. Proline-rich AKT1 substrate 1 UniProt ID: Q96B36
- p53: symbol S_24; in cytosol; initial 0; levels 0-1. TP53 = tumor protein p53 UniProt ID: P04637 Gene Name: TP53 Gene ID: 7157
- p70S6K: symbol S_25; in cytosol; initial 0; levels 0-1. Ribosomal protein S6 kinase, 70kDa, polypeptide 1 UniProt ID: P23443

Logical rules
- RB: level 1 if S_1 = 1 and not (S_24 = 1 or S_4 = 1 or S_7 = 1) or S_10 = 1 and not (S_24 = 1 or S_4 = 1 or S_7 = 1); otherwise 0
   inputs: CyclinD1 (inhibits), RB (activates), p53 (inhibits), ERBB2 (activates), TSC2 (inhibits)
   RB activates itself [1]. ERBB2 activates RB [1]. p53 inhibits RB [1]. TSC inhibits RB [1]. CyclinD1 inhibits Rb [1, 2]. TSC inhibits RB [1].
- AKT: level 1 if S_2 = 1 and not (S_18 = 1 or S_9 = 1) or S_6 = 1 and not (S_18 = 1 or S_9 = 1) or S_10 = 1 and not (S_18 = 1 or S_9 = 1) or S_11 = 1 and not (S_18 = 1 or S_9 = 1) or S_20 = 1 and not (S_18 = 1 or S_9 = 1); otherwise 0
   inputs: ERBB2 (activates), AKT (activates), stimulus (activates), ERBB1 (activates), PTEN (inhibits), ERBB3 (activates), CyclinB1 (inhibits)
   AKT self-activates itself [1]. Stimulus activates AKT [1]. ERBB dimers (1, 2, and 3) predominantly activate key regulators, AKT or ERK1_2 [1, 2, 3, 4, 5, 6, 7, 8, 9]. CyclinB1 inhibits AKT [1].
- CyclinD1: level 1 if S_13 = 1 and not (S_21 = 1) or S_18 = 1 and not (S_21 = 1) or S_4 = 1 and not (S_21 = 1) or S_2 = 1 and not (S_21 = 1) or S_5 = 1 and not (S_21 = 1); otherwise 0
   inputs: cJUN (activates), CyclinD1 (activates), GSKa_b (inhibits), AKT (activates), ERK1_2 (activates), PTEN (activates)
   Cyclin D self-regulates [1]. PTEN activates CyclinD1 [1]. AKT activates CyclinD1 [1, 2, 3]. GSK3a_b activates CyclinD1 [1, 3]. ERK1_2 positively regulates CyclinD1 [1, 4]. CyclinD1 is positively regulated by cJUN [1, 5].
- cJUN: level 1 if S_5 = 1 and not (S_21 = 1); otherwise 0
   inputs: cJUN (activates), GSKa_b (inhibits)
   cJUN activates itself [1]. GSK3a_b inhibits cJUN [1, 2].
- ERBB1: level 1 if S_6 = 1 and not (S_17 = 1 or S_3 = 1) or S_20 = 1 and not (S_17 = 1 or S_3 = 1); otherwise 0
   inputs: erlotinib (inhibits), stimulus (activates), pertuzumab (inhibits), ERBB1 (activates)
   ERBB1 positively regulates itself [1]. Stimulus activates ERBB1 [1]. Erlotinib inhibits ERBB1 [1, 2]. Pertuzumab inhibits ERBB1 [1, 3, 4].
- TSC2: level 1 if S_7 = 1 and not (S_2 = 1 or S_21 = 1 or S_13 = 1) or S_10 = 1 and not (S_2 = 1 or S_21 = 1 or S_13 = 1); otherwise 0
   inputs: AKT (inhibits), GSKa_b (inhibits), ERBB2 (activates), ERK1_2 (inhibits), TSC2 (activates)
   TSC2 positively regulates itself [1]. ErbB-2 activates TSC2 [1]. GSK3a_b inhibits TSC2 [1, 2]. AKT inhibits TSC2 [1, 2, 3]. ERK1_2 inhibits TSC2 [1, 4].
- FoxO1_3a: level 1 if S_8 = 1 and not (S_2 = 1); otherwise 0
   inputs: AKT (inhibits), FoxO1_3a (activates)
   FoxO1_3a self-regulates [1]. AKT inhibits FoxO1_3a [1, 2, 3].
- CyclinB1: level 1 if S_25 = 1 and not (S_24 = 1) or S_9 = 1 and not (S_24 = 1); otherwise 0
   inputs: p53 (inhibits), p70S6K (activates), CyclinB1 (activates)
   Cyclin B1 self-activates [1]. p70S6K positively regulates CyclinB1 [1]. p53 inhibits CyclinB1 [1, 2].
- ERBB2: level 1 if S_22 = 1 and not (S_3 = 1 or S_14 = 1 or S_17 = 1) or S_10 = 1 and not (S_3 = 1 or S_14 = 1 or S_17 = 1) or S_20 = 1 and not (S_3 = 1 or S_14 = 1 or S_17 = 1); otherwise 0
   inputs: erlotinib (inhibits), ERBB2 (activates), BAX (activates), stimulus (activates), pertuzumab (inhibits), trastuzumab (inhibits)
   ERBB2 positively regulates itself [1]. BAX activates ERBB2 [1]. Stimulus positively regulates ERBB2 [1]. Erlotinib inhibits ERBB2 [1, 2, 3]. Pertuzumab inhibits ERBB2 [1, 4]. Trastuzumab inhibits ERBB2 [1, 4].
- ERBB3: level 1 if S_20 = 1 and not (S_3 = 1 or S_2 = 1 or S_17 = 1) or S_11 = 1 and not (S_3 = 1 or S_2 = 1 or S_17 = 1); otherwise 0
   inputs: erlotinib (inhibits), AKT (inhibits), stimulus (activates), pertuzumab (inhibits), ERBB3 (activates)
   ERBB3 positively regulates itself [1]. Stimulus results in the activation of ErbB-3 [1]. The drug erlotinib inhibits ERBB3 [1, 2, 3]. The drug pertuzumab inhibits ERBB3 [1, 2, 4]. AKT inhibits ErbB3 [1].
- p38: level 1 if S_12 = 1 or S_2 = 1; otherwise 0
   inputs: AKT (activates), p38 (activates)
   p38 positively regulates itself [1]. AKT positively regulates p38 [1, 2].
- ERK1_2: level 1 if S_19 = 1 or S_13 = 1 or S_9 = 1 or S_6 = 1; otherwise 0
   inputs: cRAF (activates), ERK1_2 (activates), ERBB1 (activates), CyclinB1 (activates)
   ERK1_2 self-regulates [1]. ERBB dimers predominantly activate key regulators, AKT or ERK1_2 [1].
- RPS6: level 1 if S_15 = 1 or S_25 = 1; otherwise 0
   inputs: RPS6 (activates), p70S6K (activates)
   RPS6 activates itself [1]. p70s6k positively regulates RPS6 [1, 2].
- Nfkb: level 1 if S_11 = 1 or S_16 = 1 or S_15 = 1; otherwise 0
   inputs: Nfkb (activates), RPS6 (activates), ERBB3 (activates)
   Nfkb positively regulates itself [1]. ErbB3 positively regulates Nfkb [1]. RPS6 positively regulates Nfkb [1].
- PTEN: level 1 if S_25 = 1 and not (S_21 = 1) or S_18 = 1 and not (S_21 = 1); otherwise 0
   inputs: GSKa_b (inhibits), p70S6K (activates), PTEN (activates)
   PTEN positively regulates itself [1]. p70S6K positively regulates PTEN [1]. GSK3a_b inhibits PTEN [1, 2].
- cRAF: level 1 if S_10 = 1 and not (S_13 = 1 or S_24 = 1) or S_19 = 1 and not (S_13 = 1 or S_24 = 1) or S_6 = 1 and not (S_13 = 1 or S_24 = 1) or S_15 = 1 and not (S_13 = 1 or S_24 = 1); otherwise 0
   inputs: cRAF (activates), p53 (inhibits), ERBB2 (activates), RPS6 (activates), ERK1_2 (inhibits), ERBB1 (activates)
   cRAF activates itself [1]. RPS6 positively regulates cRAF [1].
- GSKa_b: level 1 if S_24 = 1 or S_21 = 1; otherwise 0
   inputs: p53 (activates), GSKa_b (activates)
   GSK3a_b self-regulates [1]. p53 activates GSK3a_b [1, 2].
- BAX: level 1 if S_22 = 1 or S_6 = 1; otherwise 0
   inputs: BAX (activates), ERBB1 (activates)
   BAX activates itself [1]. ErbB1 activates BAX [1]
- PRAS: level 1 if S_11 = 1 and not (S_2 = 1) or S_23 = 1 and not (S_2 = 1); otherwise 0
   inputs: AKT (inhibits), PRAS (activates), ERBB3 (activates)
   PRAS positively regulates itself [1]. ErbB-3 activates PRAS [1]. AKT inhibits PRAS [1, 2].
- p53: level 1 if S_9 = 1 or S_24 = 1 or S_1 = 1 or S_18 = 1; otherwise 0
   inputs: RB (activates), p53 (activates), CyclinB1 (activates), PTEN (activates)
   p53 activates itself [1]. Cyclin B1 positively regulates p53 [1, 2]. PTEN a
- p70S6K: level 1 if S_13 = 1 and not (S_23 = 1 or S_7 = 1) or S_10 = 1 and not (S_23 = 1 or S_7 = 1) or S_25 = 1 and not (S_23 = 1 or S_7 = 1); otherwise 0
   inputs: ERBB2 (activates), PRAS (inhibits), ERK1_2 (activates), TSC2 (inhibits), p70S6K (activates)
   p70s6k regulates itself [1]. ErbB2 activates p70S6K [1]. ERK1_2 positively regulates p70s6k [1, 2]. PRAS inhibits p70s6k [1, 3, 4]. TSC2 inhibits p70s6k [1, 5].

This is SKBR3 Breast Cell Line Long-term ErbB Network (SBML model, repository sybila/biodivine-boolean-models).

Publication: PMID 24970389

Background Despite promising progress in targeted breast cancer therapy, drug resistance remains challenging. The monoclonal antibody drugs trastuzumab and pertuzumab as well as the small molecule inhibitor erlotinib were designed to prevent ErbB-2 and ErbB-1 receptor induced deregulated protein signalling, contributing to tumour progression. The oncogenic potential of ErbB receptors unfolds in case of overexpression or mutations. Dimerisation with other receptors allows to bypass pathway blockades. Our intention is to reconstruct the ErbB network to reveal resistance mechanisms. We used longitudinal proteomic data of ErbB receptors and downstream targets in the ErbB-2 amplified breast cancer cell lines BT474, SKBR3 and HCC1954 treated with erlotinib, trastuzumab or pertuzumab, alone or combined, up to 60 minutes and 30 hours, respectively. In a Boolean modelling approach, signalling networks were reconstructed based on these data in a cell line and time course specific manner, including prior literature knowledge. Finally, we simulated network response to inhibitor combinations to detect signalling nodes reflecting growth inhibition. Results The networks pointed to cell line specific activation patterns of the MAPK and PI3K pathway. In BT474, the PI3K signal route was favoured, while in SKBR3, novel edges highlighted MAPK signalling. In HCC1954, the inferred edges stimulated both pathways. For example, we uncovered feedback loops amplifying PI3K signalling, in line with the known trastuzumab resistance of this cell line. In the perturbation simulations on the short-term networks, we analysed ERK1/2, AKT and p70S6K. The results indicated a pathway specific drug response, driven by the type of growth factor stimulus. HCC1954 revealed an edgetic type of PIK3CA-mutation, contributing to trastuzumab inefficacy. Drug impact on the AKT and ERK1/2 signalling axes is mirrored by effects on RB and RPS6, relating to phenotypic events like cell growth or proliferation. Therefore, we additionally analysed RB and RPS6 in the long-term networks. Conclusions We derived protein interaction models for three breast cancer cell lines. Changes compared to the common reference network hint towards individual characteristics and potential drug resistance mechanisms. Simulation of perturbations were consistent with the experimental data, confirming our combined reverse and forward engineering approach as valuable for drug discovery and personalised medicine.